Reaction: 1,2-Diacyl-sn-glycerol(18:1(9Z)/16:3(6Z,9Z,12Z)) (MNXM1091543) + Digalactosyl-diacylglycerol(20:5(5Z,8Z,11Z,14Z,17Z)/16:1(9Z)) (MNXM1092845) = 1,2-Diacyl-3-O-galactosyl-sn-glycerol(18:1(9Z)/16:3(6Z,9Z,12Z)) (MNXM1093375) + 1,2-Diacyl-3-O-galactosyl-sn-glycerol(20:5(5Z,8Z,11Z,14Z,17Z)/16:1(9Z)) (MNXM1093378)
Not balanced or not checked.
Compounds:
- 1,2-Diacyl-sn-glycerol(18:1(9Z)/16:3(6Z,9Z,12Z)) (MNXM1091543; biggM:12dgr1819Z163n4)
- Digalactosyl-diacylglycerol(20:5(5Z,8Z,11Z,14Z,17Z)/16:1(9Z)) (MNXM1092845; biggM:dgdg205n31619Z)
- 1,2-Diacyl-3-O-galactosyl-sn-glycerol(18:1(9Z)/16:3(6Z,9Z,12Z)) (MNXM1093375; biggM:mgdg1819Z163n4)
- 1,2-Diacyl-3-O-galactosyl-sn-glycerol(20:5(5Z,8Z,11Z,14Z,17Z)/16:1(9Z)) (MNXM1093378; biggM:mgdg205n31619Z)

The same reaction in each source database:
- BiGG: Digalactosyl-diacylglycerol(20:5(5Z,8Z,11Z,14Z,17Z)/16:1(9Z)) + 1,2-Diacyl-sn-glycerol(18:1(9Z)/16:3(6Z,9Z,12Z)) = 1,2-Diacyl-3-O-galactosyl-sn-glycerol(20:5(5Z,8Z,11Z,14Z,17Z)/16:1(9Z)) + 1,2-Diacyl-3-O-galactosyl-sn-glycerol(18:1(9Z)/16:3(6Z,9Z,12Z))

Names: Galactolipid galactosyltransferase(20:5(5Z,8Z,11Z,14Z,17Z)/16:1(9Z))

Source identifiers: BiGG GGGT_EPA_HDE_15_h
MetaNetX MNXR157594
